DTTP biosynthesis in Bacillus cereus (strain ATCC 10987 / NRS 248)

Class: Pyrimidine metabolism

Member: Thymidylate synthase, gene thyA (BCE_2266), UniProt Q738X7, EC 2.1.1.45
  dUMP + (6R)-5,10-methylene-5,6,7,8-tetrahydrofolate = 7,8-dihydrofolate + dTMP [RHEA:12104]
  Location: Cytoplasm
  Evidence for the pathway: by sequence model
